tabun
Mammalia, Comparative Toxicogenomics Database, MeSH C009374

Interactions in context:
- PON1 protein alternative form results in decreased susceptibility to tabun (PMID 27083144)
- PON1 protein alternative form results in increased metabolism of tabun (PMID 27083144)
